RHEA:58676: rifamycin SV + NADPH + O2 = rifamycin SV para-naphthoquinone carboxamide + NADP(+) + H2O

Left side:
- rifamycin SV [rifamycin SV(1−)]: CHEBI:84571; formula C37H46NO12, charge -1; SMILES CO[C@H]1/C=C/O[C@@]2(C)Oc3c(C)c([O-])c4c(O)c(cc(O)c4c3C2=O)NC(=O)/C(C)=C\C=C\[C@H](C)[C@H](O)[C@@H](C)[C@@H](O)[C@@H](C)[C@H](OC(C)=O)[C@@H]1C
- NADPH [NADPH(4−)]: CHEBI:57783; formula C21H26N7O17P3, charge -4; SMILES NC(=O)C1=CN([C@@H]2O[C@H](COP(=O)([O-])OP(=O)([O-])OC[C@H]3O[C@@H](n4cnc5c(N)ncnc54)[C@H](OP(=O)([O-])[O-])[C@@H]3O)[C@@H](O)[C@H]2O)C=CC1
- O2 [dioxygen]: CHEBI:15379; formula O2, charge 0; SMILES O=O
Right side:
- rifamycin SV para-naphthoquinone carboxamide [rifamycin SV para-naphthoquinone carboxamide(2−)]: CHEBI:142728; formula C37H45NO13, charge -2; SMILES CO[C@@H](/C=C/O[C@@]1(C)Oc2c(C)c([O-])c3c(c2C1=O)C(=O)C=C([O-])C3=O)[C@@H](C)[C@@H](OC(C)=O)[C@H](C)[C@H](O)[C@H](C)[C@@H](O)[C@@H](C)/C=C/C=C(/C)C(N)=O
- NADP(+) [NADP(3−)]: CHEBI:58349; formula C21H25N7O17P3, charge -3; SMILES NC(=O)c1ccc[n+]([C@@H]2O[C@H](COP(=O)([O-])OP(=O)([O-])OC[C@H]3O[C@@H](n4cnc5c(N)ncnc54)[C@H](OP(=O)([O-])[O-])[C@@H]3O)[C@@H](O)[C@H]2O)c1
- H2O [water]: CHEBI:15377; formula H2O, charge 0; SMILES O
Reaction SMILES (left to right): CO[C@H]1/C=C/O[C@@]2(C)OC3=C(C)C([O-])=C4C(O)=C(C=C(O)C4=C3C2=O)NC(=O)/C(C)=C\C=C\[C@H](C)[C@H](O)[C@@H](C)[C@@H](O)[C@@H](C)[C@H](OC(C)=O)[C@@H]1C.NC(=O)C1=CN([C@@H]2O[C@H](COP(=O)([O-])OP(=O)([O-])OC[C@H]3O[C@@H](N4C=NC5=C4N=CN=C5N)[C@H](OP(=O)([O-])[O-])[C@@H]3O)[C@@H](O)[C@H]2O)C=CC1.O=O>>CO[C@@H](/C=C/O[C@@]1(C)OC2=C(C)C([O-])=C3C(=O)C([O-])=CC(=O)C3=C2C1=O)[C@@H](C)[C@@H](OC(C)=O)[C@H](C)[C@H](O)[C@H](C)[C@@H](O)[C@@H](C)/C=C/C=C(/C)C(N)=O.NC(=O)C1=CC=C[N+]([C@@H]2O[C@H](COP(=O)([O-])OP(=O)([O-])OC[C@H]3O[C@@H](N4C=NC5=C4N=CN=C5N)[C@H](OP(=O)([O-])[O-])[C@@H]3O)[C@@H](O)[C@H]2O)=C1.[H]O[H]
Status: approved, chemically balanced.
Comment: Multi-step reaction: RHEA:58684 + RHEA:58680 + RHEA:58628 + RHEA:58648 + RHEA:58652

Enzymes curated in Swiss-Prot (1 proteins, 1 organisms):
- Streptomyces venezuelae (strain ATCC 10712 / CBS 650.69 / DSM 40230 / JCM 4526 / NBRC 13096 / PD 04745): rox, Rifampicin monooxygenase (F2R776; physiological direction left-to-right; experimental; PMID:29398560)

Literature: PMID:29398560
